L-kynurenine degradation in Anopheles gambiae (African malaria mosquito)

Class: Amino-acid degradation

Sub-pathway: kynurenate from L-kynurenine
Step 1 of 2: 3-hydroxykynurenine transaminase, gene HKT, UniProt Q7PRG3, EC 2.6.1.63, 2.6.1.44
  L-kynurenine + glyoxylate = kynurenate + glycine + H2O [RHEA:65896] PMID:16262702
  3-hydroxy-L-kynurenine + glyoxylate = xanthurenate + glycine + H2O [RHEA:65900] PMID:16262702
  3-hydroxy-L-kynurenine + pyruvate = xanthurenate + L-alanine + H2O [RHEA:65908] PMID:16262702
  glyoxylate + L-alanine = glycine + pyruvate [RHEA:24248]
  Cofactors: pyridoxal 5'-phosphate
  Location: Peroxisome
  Evidence for the pathway: experimental (PMID:16262702)
